corchoroside A
Azumapecten farreri, Comparative Toxicogenomics Database, MeSH C013450

Effects on cell and tissue processes:
- [sodium arsenate affects steroid metabolic process] which results in decreased abundance of corchoroside A, in Gills (PMID 36459772)
